Reaction catalysed:
- alpha-Kdo-(2->6)-lipid IVA (E. coli) + ATP = 4-O-phospho-alpha-Kdo-(2->6)-lipid IVA (E. coli) + ADP + H(+)
Rhea reactions: alpha-Kdo-(2->6)-lipid IVA (E. coli) + ATP = 4-O-phospho-alpha-Kdo-(2->6)-lipid IVA (E. coli) + ADP + H(+) (RHEA:28506); an alpha-Kdo-(2->6)-lipid IVA + ATP = a 4-O-phospho-alpha-Kdo-(2->6)-lipid IVA + ADP + H(+) (RHEA:74271)
Pathways recorded on its proteins:
- Bacterial outer membrane biogenesis; LPS core biosynthesis (27)

Swiss-Prot proteins (27 in 27 organisms):
- Actinobacillus succinogenes (strain ATCC 55618 / DSM 22257 / CCUG 43843 / 130Z): kdkA (A6VQT5)
- Haemophilus influenzae (strain 86-028NP): kdkA (Q4QNS8)
- Haemophilus influenzae (strain ATCC 51907 / DSM 11121 / KW20 / Rd): kdkA (O86224)
- Haemophilus influenzae (strain PittEE): kdkA (A5UAM9)
- Haemophilus influenzae (strain PittGG): kdkA (A5UG81)
- Mannheimia succiniciproducens (strain KCTC 0769BP / MBEL55E): kdkA (Q65R39)
- Pasteurella multocida (strain Pm70): kdkA (Q9CLD5)
- Photobacterium damsela subsp. piscicida (Pasteurella piscicida): kdkA (P58551)
- Photobacterium profundum (strain SS9): kdkA (Q6LVM6)
- Stenotrophomonas maltophilia (strain K279a): kdkA (B2FR65)
- Stenotrophomonas maltophilia (strain R551-3): kdkA (B4SLP5)
- Vibrio cholerae serotype O1 (strain ATCC 39315 / El Tor Inaba N16961): kdkA (Q9KVB9)
- Vibrio parahaemolyticus serotype O3:K6 (strain RIMD 2210633): kdkA (Q87T74)
- Vibrio vulnificus (strain CMCP6): kdkA (Q8DDZ1)
- Vibrio vulnificus (strain YJ016): kdkA (Q7MPR5)
- Xanthomonas campestris pv. campestris (strain 8004): kdkA (Q4URM8)
- Xanthomonas campestris pv. campestris (strain ATCC 33913 / DSM 3586 / NCPPB 528 / LMG 568 / P 25): kdkA (Q8PBX3)
- Xanthomonas campestris pv. campestris (strain B100): kdkA (B0RTE2)
- Xanthomonas citri pv. citri (strain 306): kdkA (Q8PNH3)
- Xanthomonas euvesicatoria pv. vesicatoria (strain 85-10) (Xanthomonas campestris pv. vesicatoria): kdkA (Q3BWM9)
- Xanthomonas oryzae pv. oryzae (strain KACC10331 / KXO85): kdkA (Q5H410)
- Xanthomonas oryzae pv. oryzae (strain MAFF 311018): kdkA (Q2P6W5)
- Xanthomonas oryzae pv. oryzae (strain PXO99A): kdkA (B2SLU1)
- Xylella fastidiosa (strain 9a5c): kdkA (Q9PBJ1)
- Xylella fastidiosa (strain M12): kdkA (B0U358)
- Xylella fastidiosa (strain M23): kdkA (B2I5R8)
- Xylella fastidiosa (strain Temecula1 / ATCC 700964): kdkA (Q87C81)

This is EC 2.7.1.166, 3-deoxy-D-manno-octulosonic acid kinase.
Other names: Kdo kinase
Class: Transferases (EC 2.-.-.-) > Transferring phosphorus-containing groups (EC 2.7.-.-) > Phosphotransferases with an alcohol group as acceptor (EC 2.7.1.-)
Comments:
- The enzyme phosphorylates the 4-OH position of KDO in (KDO)-lipid IVA.
